A compound

## Properties
* Formula: C10H10O2
* Exact mass: 162.0681
* Mol weight: 162.18

## Reactions
* trans-Cinnamoyl beta-D-glucoside + Methanol <=> this compound + D-Glucose (R04409, EC 2.3.1.152)

The compound described above: Methyl cinnamate
KEGG compound C06358
Also called: 3-Phenyl-2-propenoic acid methyl

## Cross-references
* CAS: 103-26-4
* PubChem: 8594
* NIKKAJI: J2.848G
